EC 2.4.1.327: aclacinomycin-T 2-deoxy-L-fucose transferase (BRENDA)
Reaction: dTDP-2-deoxy-beta-L-fucose + aclacinomycin T = dTDP + aclacinomycin S
Class: Transferases > Glycosyltransferases > Hexosyltransferases
Synonyms: AknK, L-2-deoxyfucosyltransferase
BRENDA pathways: aclacinomycin biosynthesis
KEGG pathways: Biosynthesis of secondary metabolites; Biosynthesis of type II polyketide products
MetaCyc pathways: aclacinomycin biosynthesis

Protein:
- Streptomyces galilaeus, Streptomyces galilaeus ATCC 31615 [Lu 2004]

Natural substrates and products:
- dTDP-2-deoxy-beta-L-fucose + aclacinomycin T -> dTDP + aclacinomycin S; Streptomyces galilaeus, Streptomyces galilaeus ATCC 31615 [Lu 2004]

Substrates and products:
- dTDP-L-2-deoxyfucose + aclacinomycin S -> dTDP + 2-deoxy-alpha-D-fucosyl-aclacinomyin S; Streptomyces galilaeus, Streptomyces galilaeus ATCC 31615 [Lu 2004]
- dTDP-L-2-deoxyfucose + aclacinomycin T -> dTDP + aclacinomycin S; Streptomyces galilaeus, Streptomyces galilaeus ATCC 31615 [Lu 2004]
- idarubicin + dTDP-L-2-deoxyfucose -> dTDP + 4'-O-(alpha-L-fucosyl)idarubicin; Streptomyces galilaeus, Streptomyces galilaeus ATCC 31615 [Lu 2004]
- rhodosaminyl aklavinone + dTDP-L-daunosamine -> dTDP + daunosaminyl-rhodosaminyl-aklavinone; Streptomyces galilaeus, Streptomyces galilaeus ATCC 31615 [Lu 2004]

KM:
- 0.1044 mM for rhodosaminyl aklavinone (with TDP-L-daunosamine as cosubstrate, in 75 mM Tris (pH 7.5), 12 mM MgCl2, at 25°C); Streptomyces galilaeus [Lu 2004]
- 0.1091 mM for rhodosaminyl aklavinone (with TDP-L-2-deoxyfucose as cosubstrate, in 75 mM Tris (pH 7.5), 12 mM MgCl2, at 25°C); Streptomyces galilaeus [Lu 2004]
- 0.138 mM for idarubicin (in 75 mM Tris (pH 7.5), 12 mM MgCl2, at 25°C); Streptomyces galilaeus [Lu 2004]
- 0.1489 mM for dTDP-L-2-deoxyfucose (with rhodosaminyl aklavinone as cosubstrate, in 75 mM Tris (pH 7.5), 12 mM MgCl2, at 25°C); Streptomyces galilaeus [Lu 2004]
- 0.531 mM for dTDP-L-2-deoxyfucose (with idarubicin as cosubstrate, in 75 mM Tris (pH 7.5), 12 mM MgCl2, at 25°C); Streptomyces galilaeus [Lu 2004]
- 0.94 mM for dTDP-L-daunosamine (in 75 mM Tris (pH 7.5), 12 mM MgCl2, at 25°C); Streptomyces galilaeus [Lu 2004]

kcat:
- 0.035 s-1 for rhodosaminyl aklavinone (with TDP-L-daunosamine as cosubstrate, in 75 mM Tris (pH 7.5), 12 mM MgCl2, at 25°C); Streptomyces galilaeus [Lu 2004]
- 0.09 s-1 for idarubicin (in 75 mM Tris (pH 7.5), 12 mM MgCl2, at 25°C); Streptomyces galilaeus [Lu 2004]
- 1.09 s-1 for rhodosaminyl aklavinone (with TDP-L-2-deoxyfucose as cosubstrate, in 75 mM Tris (pH 7.5), 12 mM MgCl2, at 25°C); Streptomyces galilaeus [Lu 2004]

Subunits:
- x * 50685, calculated from amino acid sequence; Streptomyces galilaeus [Lu 2004]
- x * 50699, MALDI-TOF mass spectrometry; Streptomyces galilaeus [Lu 2004]
- x * 65000, His6-tagged enzyme, SDS-PAGE; Streptomyces galilaeus [Lu 2004]

Molecular weight:
- 50685 Da (x * 50685, calculated from amino acid sequence); Streptomyces galilaeus [Lu 2004]
- 50699 Da (x * 50699, MALDI-TOF mass spectrometry); Streptomyces galilaeus [Lu 2004]
- 65000 Da (x * 65000, His6-tagged enzyme, SDS-PAGE); Streptomyces galilaeus [Lu 2004]

Cloning:
- expressed in Escherichia coli BL21(DE3) cells; Streptomyces galilaeus [Lu 2004]

Purification:
- Ni-NTA resin column chromatography; Streptomyces galilaeus [Lu 2004]

Names used:
- AknK; Streptomyces galilaeus [Lu 2004]
- L-2-deoxyfucosyltransferase; Streptomyces galilaeus [Lu 2004]

References:
[Lu 2004] Lu, W.; Leimkuhler, C.; Oberthür, M.; Kahne, D.; Walsh, C.T. AknK is an L-2-deoxyfucosyltransferase in the biosynthesis of the anthracycline aclacinomycin A (2004), Biochemistry, 43, 4548-4558.